lactose degradation locus of Escherichia coli 8178 (PUL0751)

Experimentally studied polysaccharide utilization locus (dbCAN-PUL).
Substrate: lactose
Direction: degradation
Organism: Escherichia coli 8178
Genome: NZ_JAEFCJ010000001.1, 3865119-3871380
Loci: JDA82_RS18815-JDA82_RS18830 (JDA82_18820-JDA82_18835)
Evidence: 
PMID: 39160293
CAZyme families: GH2

Genes in order:

JDA82_RS18815, 1-1083 (+): transcription factor, LacI,DBD-SUPERFAMILY + 0036955
JDA82_RS18820, 1206-4280 (+): CAZyme, GH2
JDA82_RS18825, 4332-5585 (+): transporter, TC 2.A.1.5.1
JDA82_RS18830 (lacA), 5651-6262 (+): galactoside O-acetyltransferase